Caption: Biosynthetic pathway of carotenoid-derived phytohormones. Names of carotenoids and apocarotenoids are shown in black. Names of carotenoid cleavage dioxygenases and apocarotenoid modifying enzymes are depicted in black boldface. D27 catalyzes the reversible isomerization of all-trans-β-carotene into 9-cis-β-carotene. 9-cis-β-carotene is then converted into strigolactones (SLs; 4-deoxyorobanchol is depicted as an example) by CCD7, CCD8, and CYP enzymes, such as the rice carlactone oxidase (OsCO), a homolog of the Arabidopsis MAX1. Violaxanthin and neoxanthin can be converted into 9-cis-violaxanthin and 9'-cis-neoxanthin, respectively. Nine-cis-Epoxycarotenoid Dioxygenases (NCEDs) cleave these two cis epoxy-xanthophylls to yield xanthoxin. Xanthoxin is then converted into abscisic acid (ABA) by short-chain dehydrogenase (SDR reductase) and abscisic aldehyde oxidase (AAO). Scissors indicate the double bond positions cleaved by carotenoid cleavage dioxygenase (CCD) enzymes.
Paper: Exploring the Diversity and Regulation of Apocarotenoid Metabolic Pathways in Plants. Xiongjie Zheng, et al. Front Plant Sci. 2021;12:787049. PMC8702529, F1
Pathway figure: Exploring the Diversity and Regulation of Apocarotenoid Metabolic Pathways in Plants
